SLC4A8 (Homo sapiens): relations recorded in Comparative Toxicogenomics Database
Pathway Commons computed the links between genes from records about chemicals. Many just mean that two genes share a chemical or a treatment in the cited papers.

SLC4A8 has its expression controlled by NOG [PMID 27188386].
SLC4A8 is affected by 17beta-estradiol [PMID 17962382]; 2,2',4,4'-Tetrabromodiphenyl ether [PMID 19095052]; N(alpha)-methyl-L-tryptophan [PMID 31054353]; all-trans-retinoic acid [PMID 23724009]; benzo[a]pyrene [PMID 17879257, 22316170, 27901495, 32417428, 35870112]; bisphenol A [PMID 25181051, 27685785, 30816183, 31715268, 32528016]; butanal [PMID 26079696]; cadmium dichloride [PMID 21457566]; cisplatin [PMID 27392435]; cytarabine [PMID 21198554]; dorsomorphin [PMID 27188386]; doxorubicin [PMID 29803840]; nickel atom [PMID 25583101]; p-chloromercuribenzoic acid [PMID 26272509, 27188386]; paracetamol [PMID 22230336]; phenylmercury acetate [PMID 26272509, 27188386]; sodium arsenite [PMID 34032870]; sulforaphane [PMID 31838189]; sunitinib [PMID 31533062]; tamoxifen [PMID 17962382]; valproic acid [PMID 23179753, 24935251, 26272509, 27188386, 28001369, 29427782].